MicroRNAs as a clue to overcome breast cancer treatment resistance
MicroRNAs as a clue to overcome breast cancer treatment resistance. Iris Garrido-Cano, et al. Cancer Metastasis Rev. 2022;41(1):77-105. PMC8924146, F4

Schematic representation of miRNAs involved in drug resistance through regulating receptors and PI3K/AKT/PTEN/mTOR pathway. Arrows indicate activation and line with a perpendicular line at the end indicates inhibition. miRNAs increasing drug resistance are represented in red color, and miRNAs increasing drug sensitivity are represented in green color. AFA, afatinib; ANA, anastrozole; DOX, doxorubicin; DTX, docetaxel; FUL, fulvestrant; GCB, gemcitabine; LAP, lapatinib; LET, letrozole; NER, neratinib; PTX, paclitaxel; RAD, radiation; TAM, tamoxifen; TRA, trastuzumab; 5-FU, 5-fluorouracil

Automatic matches of the figure's words to Homo sapiens gene names (unchecked): TAM, MIR575, ERG, TRA, IGF1R, MIR342, MIR137, EREG, EPS8, LAP, AFA, MIR630, EGFR, MTOR, PTEN, MIR520H
Automatic matches of the figure's words to Mus musculus gene names (unchecked): Erg, Igf1r, Mir342, Mir137, Ereg, Eps8, Egfr, ras, Mtor, Pten, Mir544
